# FadR regulon

Organism: Aeromonas salmonicida subsp. salmonicida A449
Source: RegPrecise 3
Regulator type: Transcription factor
Regulation mode: repressor (activator)
Size: 4 genes in 3 operons
Method: comparative genomics reconstruction; positions are relative to the first gene's start codon

Regulated operons:
Operon fadI-fadJ
  Site: ATGAGGTCAGACCTCTG at -39 (score 5.4)
  fadI (ASA_2146): 3-ketoacyl-CoA thiolase (EC 2.3.1.16) @ Acetyl-CoA acetyltransferase (EC 2.3.1.9)
  fadJ (ASA_2145): FadJ component of anaerobic fatty acid oxidation complex
Operon fadE
  Site: AACAGGTCAGACCTCTG at -71 (score 5.8)
  fadE (ASA_2784): Acyl-CoA dehydrogenase, short-chain specific (EC 1.3.99.2)
Operon fadL
  Site: CACTGGTCTGATTTCTT at -148 (score 4.8)
  fadL (ASA_2156): Long-chain fatty acid transport protein precursor

Biological process: Fatty acid degradation
Effector: Palmitoyl-CoA; Oleoyl-CoA
Regulator family: GntR/Others
Regulator locus tag: ASA_2301
Regulog: FadR - Psychromonadaceae/Aeromonadales
